EC 6.5.1.3: RNA ligase (ATP) (BRENDA) (part 3 of 3)

Desai, K.K.; Cheng, C.L.; Bingman, C.A.; Phillips, G.N.; Raines, R.T. A tRNA splicing operon Archease endows RtcB with dual GTP/ATP cofactor specificity and accelerates RNA ligation (2014), Nucleic Acids Res., 42, 3931-3942 .
Organisms: Pyrococcus horikoshii
Natural substrates and products: ATP + (ribonucleotide)n-3'-hydroxyl + 5'-phospho-(ribonucleotide)m -> (ribonucleotide)n+m + AMP + diphosphate; ATP + [RNA ligase]-L-lysine -> [RNA ligase]-N6-(5'-adenylyl)-L-lysine + diphosphate
Activators (+): archease
Variants: D65A (inactive); D95A (the mutant shows RNA 3'-P guanylylation activity); E206A (the mutant shows strongly reduced activity compared to the wild type enzyme); F204A (inactive); H203A (inactive); H404A (inactive); K480A (the mutant shows 2fold increased activity compared to the wild type enzyme); N202A (inactive)
Names used: rtcB

Gu, H.; Yoshinari, S.; Ghosh, R.; Ignatochkina, A.V.; Gollnick, P.D.; Murakami, K.S.; Ho, C.K. Structural and mutational analysis of archaeal ATP-dependent RNA ligase identifies amino acids required for RNA binding and catalysis (2016), Nucleic Acids Res., 44, 2337-2347 .
Organisms: Methanothermobacter thermautotrophicus, Methanothermobacter thermautotrophicus ATCC 29096
Protein: MTH_1221 (O27289) [Methanothermobacter thermautotrophicus, Methanothermobacter thermautotrophicus ATCC 29096]
Natural substrates and products: ATP + (ribonucleotide)n-3'-hydroxyl + 5'-phospho-(ribonucleotide)m -> (ribonucleotide)n+m + AMP + diphosphate [Methanothermobacter thermautotrophicus, Methanothermobacter thermautotrophicus ATCC 29096]; ATP + [RNA ligase]-L-lysine -> [RNA ligase]-N6-(5'-adenylyl)-L-lysine + diphosphate [Methanothermobacter thermautotrophicus, Methanothermobacter thermautotrophicus ATCC 29096]
Variants: E151A (inactive) [Methanothermobacter thermautotrophicus]; E231A (inactive) [Methanothermobacter thermautotrophicus]; E256A (the mutation shows a moderate effects on step 1 adenylylation (5-20fold decrease in affinity for ATP) as compared to the wild type enzyme) [Methanothermobacter thermautotrophicus]; E95A (the mutation shows a moderate effects on step 1 adenylylation (5-20fold decrease in affinity for ATP) as compared to the wild type enzyme) [Methanothermobacter thermautotrophicus]; E96A (the mutation shows a moderate effects on step 1 adenylylation (5-20fold decrease in affinity for ATP) as compared to the wild type enzyme) [Methanothermobacter thermautotrophicus]; F175A (the mutant forms traced amounts of ligase-AMP intermediates, with more than 40fold decrease in affinity for ATP) [Methanothermobacter thermautotrophicus]; K246A (inactive) [Methanothermobacter thermautotrophicus]; K73A (the mutant has ATP affinity comparable to the wild type enzyme) [Methanothermobacter thermautotrophicus]; K97A (inactive) [Methanothermobacter thermautotrophicus]; N102A (inactive) [Methanothermobacter thermautotrophicus]; N99A (the mutation shows a moderate effects on step 1 adenylylation (5-20fold decrease in affinity for ATP) as compared to the wild type enzyme) [Methanothermobacter thermautotrophicus]; R104A (the mutant forms traced amounts of ligase-AMP intermediates, with more than 40fold decrease in affinity for ATP) [Methanothermobacter thermautotrophicus]; R118A (the mutant forms traced amounts of ligase-AMP intermediates, with more than 40fold decrease in affinity for ATP) [Methanothermobacter thermautotrophicus]; R275A (the mutation shows a moderate effects on step 1 adenylylation (5-20fold decrease in affinity for ATP) as compared to the wild type enzyme) [Methanothermobacter thermautotrophicus]; R278A (the mutation shows a moderate effects on step 1 adenylylation (5-20fold decrease in affinity for ATP) as compared to the wild type enzyme) [Methanothermobacter thermautotrophicus]; R76A (the mutation does not have a major effect on all three steps in the ligation reaction) [Methanothermobacter thermautotrophicus]; T117A (the mutant has ATP affinity comparable to the wild type enzyme. The mutation favors the reverse RNA adenylylation reaction to deadenylate the 5'-AMP from the RNA-adenylate, thereby inhibiting phosphodiester bond synthesis) [Methanothermobacter thermautotrophicus]
Subunits: 2 * 42000, SDS-PAGE [Methanothermobacter thermautotrophicus]
Crystal structure: in complex with ATP or AMP, hanging drop vapor diffusion method, using 0.1 MTris-HCl (pH 8.5), 0.2 M lithium sulfate and 40% (w/v) PEG400 [Methanothermobacter thermautotrophicus]
Names used: ATP-dependent RNA ligase [Methanothermobacter thermautotrophicus]; RNL [Methanothermobacter thermautotrophicus]

Burroughs, A.M.; Aravind, L. RNA damage in biological conflicts and the diversity of responding RNA repair systems (2016), Nucleic Acids Res., 44, 8525-8555 .
Organisms: Tequatrovirus T4
Protein: Y10A (P32277)
Natural substrates and products: ATP + (ribonucleotide)n-3'-hydroxyl + 5'-phospho-(ribonucleotide)m -> (ribonucleotide)n+m + AMP + diphosphate; ATP + [RNA ligase]-L-lysine -> [RNA ligase]-N6-(5'-adenylyl)-L-lysine + diphosphate
Names used: ATP-dependent RNA ligase; RNA ligase 2; Rnl2

Unciuleac, M.C.; Goldgur, Y.; Shuman, S. Structure and two-metal mechanism of a eukaryal nick-sealing RNA ligase (2015), Proc. Natl. Acad. Sci. USA, 112, 13868-13873 .
Organisms: Naegleria gruberi
Natural substrates and products: ATP + (ribonucleotide)n-3'-hydroxyl + 5'-phospho-(ribonucleotide)m -> (ribonucleotide)n+m + AMP + diphosphate; ATP + [RNA ligase]-L-lysine -> [RNA ligase]-N6-(5'-adenylyl)-L-lysine + diphosphate
Metals and ions: Mn2+ (the enzyme prefers manganese as the metal cofactor for nick sealing)
Crystal structure: hanging drop vapor diffusion method, using 0.1 M HEPES pH 6.5, 30% (w/v) PEG6000
Names used: ATP-dependent RNA ligase; RNL

Unciuleac, M.C.; Shuman, S. Characterization of a novel eukaryal nick-sealing RNA ligase from Naegleria gruberi (2015), RNA, 21, 824-832 .
Organisms: Naegleria gruberi
Natural substrates and products: ATP + (ribonucleotide)n-3'-hydroxyl + 5'-phospho-(ribonucleotide)m -> (ribonucleotide)n+m + AMP + diphosphate; ATP + [RNA ligase]-L-lysine -> [RNA ligase]-N6-(5'-adenylyl)-L-lysine + diphosphate
Substrates and products: the enzyme is unreactive with a 5'-32P-labeled single-strand 18-mer pDNA substrate; the enzyme seals nicked 3'-OH/5'-PO4 duplexes in which the 3'-OH strand is RNA. The enzyme entails reaction with ATP to form a covalent enzyme-AMP intermediate, transfer of AMP to the nick 5'-PO4, and attack of the RNA 3'-OH on the adenylylated nick to form a 3'-5' phosphodiester
Metals and ions: Mg2+ (enzyme activity is optimal at 5 mM Mg2+); Mn2+ (enzyme activity is optimal at 2.5 mM Mn2+); calcium, cobalt, copper, cadmium, nickel, and zinc are ineffective
Variants: K170A (inactive); K170H (inactive); K170M (inactive); K170Q (inactive)
Subunits: monomer (1 * 38000, SDS-PAGE)
Molecular weight: 38000 Da (gel filtration)
pH optimum: 6
pH range: 5.5-8.5 (nick sealing activity is optimal at pH 5.5 to 6.5 and declined sharply at pH 8.5 or above)
Cloning: expressed in Escherichia coli BL21(DE3) cells
Purification: Ni-NTA agarose column chromatography, and DEAE Sephacel gel filtration
Names used: ATP-dependent RNA ligase; Rnl5

Yoshinari, S.; Liu, Y.; Gollnick, P.; Ho, C.K.; Sci. Rep. 7, 11662 (2017) Cleavage of 3'-terminal adenosine by archaeal ATP-dependent RNA ligase
Organisms: Methanothermobacter thermautotrophicus
Natural substrates and products: ATP + (ribonucleotide)n-3'-hydroxyl + 5'-phospho-(ribonucleotide)m -> (ribonucleotide)n+m + AMP + diphosphate; ATP + [RNA ligase]-L-lysine -> [RNA ligase]-N6-(5'-adenylyl)-L-lysine + diphosphate
Substrates and products: the enzyme catalyzes formation of phosphodiester bonds between the 5'-phosphate and 3'-hydroxyl termini of single-stranded RNAs. It can also react with RNA with a 3'-phosphate end to generate a 2',3'-cyclic phosphate. The enzyme can additionally remove adenosine from the 3'-terminus of the RNA to produce 3'-deadenylated RNA
Cloning: expressed in Escherichia coli BL21(DE3) cells
Names used: ATP-dependent RNA ligase; RNL